Organism: Pseudomonas aeruginosa PAO1
Location: Cytoplasmic Membrane
General function: protein secretion by the type II secretion system, protein secretion
Specific function: protein transporter activity

Protein: general secretion pathway protein F (xcpS, PA3102)